The non-canonical inflammasome mediated by Casp11 upon lipopolysaccharide-binding (Mouse)
GO-CAM causal activity model. Organism: Mus musculus.
Gene products: Casp4, Gsdmd, Nlrp3, Pycard

Activities in causal order:
1. lipid binding, enabled by Casp4 [direct assay: PMID 25119034]
   input: lipid A(4-) [PMID 25119034]
   occurs in: cytosol [PMID 16670335]
   part of: defense response to bacterium (part of non-canonical inflammasome complex assembly) [PMID 25119034]
   directly positively regulates (+) step 2 (Casp4 cysteine-type endopeptidase activity)
2. cysteine-type endopeptidase activity, enabled by Casp4 [direct assay: PMID 30135078]
   input: Casp4 [PMID 30135078]
   occurs in: cytosol [PMID 16670335]
   part of: protein maturation (part of non-canonical inflammasome complex assembly) [PMID 30135078]
   directly positively regulates (+) step 3 (Casp4 cysteine-type endopeptidase activity)
3. cysteine-type endopeptidase activity, enabled by Casp4 [direct assay: PMID 30135078]
   input: Gsdmd [PMID 30135078]
   occurs in: cytosol [PMID 16670335]
   part of: protein maturation (part of non-canonical inflammasome complex assembly) [PMID 30135078]
   directly positively regulates (+) step 4 (Gsdmd phosphatidylinositol-4,5-bisphosphate binding)
4. phosphatidylinositol-4,5-bisphosphate binding, enabled by Gsdmd [direct assay: PMID 27383986]
   occurs in: plasma membrane [PMID 27383986]
   part of: pyroptotic cell death [PMID 27383986]
   directly positively regulates (+) step 5 (Gsdmd wide pore channel activity)
5. wide pore channel activity, enabled by Gsdmd [direct assay: PMID 27339137]
   occurs in: plasma membrane [PMID 27339137]
   part of: pyroptotic cell death [PMID 27339137]
   is causally upstream of, positive effect (+) step 6 (Nlrp3 signaling adaptor activity)
6. signaling adaptor activity, enabled by Nlrp3 [direct assay: PMID 26173909]
   input: Pycard [PMID 26173909]
   occurs in: membrane [PMID 26173909]
   part of: NLRP3 inflammasome complex assembly [PMID 26173909]